Relations of Homo sapiens BIRC5 in PhosphoSitePlus, through Pathway Commons

BIRC5 has its phosphorylation controlled by AURKB [PMID 11069302, 11149963, 11861764, 12517802, 12529428, 14610074 and 18 more]; AURKC [PMID 17612487, 20427271, 21148584, 24069188, 27332895, 33710603]; CDK1 [PMID 11069302, 11149963, 11861764, 12517802, 12529428, 15735703 and 16 more]; CSNK2A1 [PMID 21252625]; PLK1 [PMID 17612487, 20427271, 21148584, 24069188, 27332895, 33710603]; PRKACA [PMID 17612487, 20427271, 21148584, 24069188, 27332895, 33710603].
BIRC5 has its state changed by CDK1 [PMID 11069302, 11149963, 11861764, 12517802, 12529428, 15735703 and 18 more].